MNXR100823: L-isoleucine transport in via sodium symport

Reaction: Na(+) [side 1] + L-isoleucine [side 1] = Na(+) [side 2] + L-isoleucine [side 2]
Mass and charge balanced. Transport between compartments.

The same reaction in each source database:
- BiGG ILEt4 (L-isoleucine transport in via sodium symport): L-Isoleucine [cytosol] + Sodium [cytosol] = L-Isoleucine [extracellular] + Sodium [extracellular]
- BiGG ILEt_h (Amino acid transporter (Ile-L), chloroplast): L-Isoleucine [cytosol] + Sodium [cytosol] = L-Isoleucine [chloroplast] + Sodium [chloroplast]
- BiGG ILEt_m (Amino acid transporter (Ile-L), mitochondrial): L-Isoleucine [cytosol] + Sodium [cytosol] = L-Isoleucine [mitochondrion] + Sodium [mitochondrion]
- MetaCyc TRANS-RXN-126 (L-isoleucine:Na+ symport): Na+ [outside] + L-isoleucine [outside] <=> Na+ [inside] + L-isoleucine [inside]
- Rhea 29275: L-isoleucine(in) + Na(+)(in) = L-isoleucine(out) + Na(+)(out)
- ModelSEED rxn05241 (L-isoleucine transport in via sodium symport; Branched-chain amino acid:Na+ symporter (Isoleucine); ILEt4; L-isoleucine:Na+ symport; TRANS-RXN-126.cp): L-Isoleucine [outside] + Na+ [outside] = L-Isoleucine [inside] + Na+ [inside]
- ModelSEED rxn29051 (TRANS-RXN-126.cp; Branched-chain amino acid:Na+ symporter (Isoleucine); L-isoleucine transport in via sodium symport; L-isoleucine:Na+ symport): L-Isoleucine [outside] + Na+ [outside] = L-Isoleucine [inside] + Na+ [inside]
- VMH ILEt4: Sodium [extracellular] + L-isoleucine [extracellular] => Sodium [cytosol] + L-isoleucine [cytosol]
- VMH ILEt4pp: Sodium [periplasm] + L-isoleucine [periplasm] => Sodium [cytosol] + L-isoleucine [cytosol]
